MIR570: innate immunity interactions
Curated in InnateDB. Organism: Homo sapiens.

- MIR570 post-transcriptionally down-regulates ELAVL1 by targeting the 3'UTR (transcriptional regulation; MIR570 RNA). enzymatic study, epithelial cell of lung, lung adenocarcinoma cell line, PMID 25143867